Pathway: tricarboxylic acid cycle
Organism: Francisella tularensis subsp. tularensis (strain WY96-3418)

Class: Carbohydrate metabolism

Sub-pathway: succinate from succinyl-CoA (ligase route)
Step 1 of 1: Succinate--CoA ligase [ADP-forming] subunit beta, gene sucC (FTW_1561), UniProt A4IZC2, EC 6.2.1.5
  succinyl-CoA + ADP + phosphate => succinate + ATP + CoA [RHEA:17661]
  succinyl-CoA + GDP + phosphate => GTP + succinate + CoA [RHEA:22120]
  Cofactors: Mg(2+)
  Function: Succinyl-CoA synthetase functions in the citric acid cycle (TCA), coupling the hydrolysis of succinyl-CoA to the synthesis of either ATP or GTP and thus represents the only step of substrate-level phosphorylation in the TCA. The beta subunit provides nucleotide specificity of the enzyme and binds the substrate succinate, while the binding sites for coenzyme A and phosphate are found in the alpha subunit.
  Evidence for the pathway: by sequence model
